Reaction: menaquinol-8 + orotate = menaquinone-8 + (S)-dihydroorotate
Mass and charge balanced.
Compounds:
- menaquinol-8 (MNXM1368770; chebi:61684), C51H74O2, charge 0, SMILES CC(C)=CCC/C(C)=C/CC/C(C)=C/CC/C(C)=C/CC/C(C)=C/CC/C(C)=C/CC/C(C)=C/CC/C(C)=C/CC1=C(C)C(O)=C2C=CC=CC2=C1O
- orotate (MNXM235; chebi:30839), C5H3N2O4, charge -1, SMILES O=C1C=C(C(=O)[O-])NC(=O)N1
- menaquinone-8 (MNXM1370054; chebi:44027), C51H72O2, charge 0, SMILES CC(C)=CCC/C(C)=C/CC/C(C)=C/CC/C(C)=C/CC/C(C)=C/CC/C(C)=C/CC/C(C)=C/CC/C(C)=C/CC1=C(C)C(=O)C2=C(C=CC=C2)C1=O
- (S)-dihydroorotate (MNXM252; chebi:30864), C5H5N2O4, charge -1, SMILES O=C1C[C@@H](C(=O)[O-])NC(=O)N1

The same reaction in each source database:
- Rhea: (S)-dihydroorotate + menaquinone-8 = menaquinol-8 + orotate
- ModelSEED: S-Dihydroorotate + Menaquinone 8 = Orotate + Menaquinol 8
- VMH: Menaquinone 8 + (S)-dihydroorotate => Menaquinol 8 + Orotate

Names: dihydroorotic acid (menaquinone-8); DHORD5
EC numbers: 1.3.3.1 (Transferred entry: 1.3.98.1)
Source identifiers: Rhea 29199, ModelSEED rxn08336, VMH DHORD5
MetaNetX MNXR198932
